Targeting the HGF/c-MET Pathway in Hepatocellular Carcinoma
Targeting the HGF/c-MET Pathway in Hepatocellular Carcinoma. Lipika Goyal, et al. Clin Cancer Res. ;19(9):2310-2318. PMC4583193, F1

Binding of hepatocyte growth factor (HGF) to c-MET, homodimerization, and autophosphorylation (denoted by orange circles containing “P”) elicit downstream signaling mediated by adaptor proteins (Gab1 and Grb2) to induce activation of the phosphotidylinositol-3 kinase (PI3K), Ras/Raf/MEK/ERK, and the Cdc42/Rac1 pathways. HGF-independent signaling can be mediated by phosphorylated epidermal growth factor receptor (EGFR), which can be activated by its ligand transforming growth factor alpha (TGFα). Inhibitors of the HGF/c-MET signaling pathway are shown in yellow boxes with their corresponding targets denoted. Inhibitors in bold have completed phase II trials in advanced HCC.

Candidate Homo sapiens genes, from OCR of the figure and alias matching: TGFA, HGF, EGF, GAB1, GRB2, EMD, CDC42, MTOR, RAC1
Candidate Mus musculus genes, from OCR of the figure and alias matching: Tgfa, Hgf, Egf, Gab1, Grb2, Emd, ras, Cdc42, Mtor, Rac1
